Coumermycin D + 2 Pyrrole-2-carbonyl-[pcp] <=> Coumermycin A1
KEGG reaction R06768

Equation:
Coumermycin D + 2 Pyrrole-2-carbonyl-[pcp] <=> Coumermycin A1

Compounds:
* Coumermycin A1 (C05073, C55H59N5O20)
* Coumermycin D (C12480, C43H49N3O18)
* Pyrrole-2-carbonyl-[pcp] (C12483, C5H4NOSR)

Substrate-product pairs:
* Coumermycin A1 / Coumermycin D (RC01611)

Pathways:
* Novobiocin biosynthesis (map00401)
* Biosynthesis of secondary metabolites (map01110)

Orthologs:
* clorobiocin/coumermycin A biosynthesis protein CloN6/CouN6 (cloN6, couN6, K12722)
* clorobiocin/coumermycin A biosynthesis protein CloN7/CouN7 (cloN7, couN7, K12724)

Comment:
* methyltransferase, CouN6
* acyl transferase, CouN7
* incomplete reaction
